Regulator: AHR
Type: protein
Organism: Homo sapiens
Identifier: P35869
Protein name: Aryl hydrocarbon receptor

Targets:
1. AHR is a component of AHR-ARNT (complex). PMID 9020169
2. AHR increases the expression of CYP1A1 by transcriptional regulation. PMID 17012224, PMID 9865727
3. AHR increases the expression of CYP1B1 by transcriptional regulation. PMID 16115918, PMID 17012224
4. AHR increases the expression of UGT1A1 by transcriptional regulation (indirect). PMID 18172616